#  BaeS-Phis250 (Signal transduction histidine-protein kinase BaeS, baeS, UniProt P30847)

Organism: Escherichia coli K-12
Modifications: Phosphate on baeS
EC: 2.7.13.3

## Reactions it takes part in
BaeS + Adenosine triphosphate =>  BaeS-Phis250 + Adenosine diphosphate

## Function
Signal transduction mechanisms. Member of the two-component regulatory system BaeS/BaeR. May activate BaeR by phosphorylation.